(-)-camphor biosynthesis (MetaCyc pathway; reactions matched in BKMS-react)

1. geranyl diphosphate = (-)-bornyl diphosphate
   enzyme: (-)-bornyl diphosphate synthase (EC 5.5.1.22); (+)-bornyl diphosphate synthase (EC 5.5.1.8)
   note: natural substrates
   ids: MetaCyc RXN-13002; BRENDA BR50817
2. (-)-bornyl-diphosphate + H2O = (-)-borneol + diphosphate
   enzyme:  (EC 3.1.3)
   note: natural substrates
   ids: MetaCyc RXN-13047
3. (-)-borneol + NAD+ = (-)-camphor + NADH + H+
   enzyme: (-)-borneol dehydrogenase (EC 1.1.1.227)
   note: natural substrates
   ids: KEGG R02945; MetaCyc --BORNEOL-DEHYDROGENASE-RXN; BRENDA BR29266
Gene names in square brackets are Swiss-Prot proteins with that EC number.